EC 2.4.2.26: protein xylosyltransferase (BRENDA) (part 1 of 3)
Reaction: UDP-alpha-D-xylose + [protein]-L-serine = UDP + [protein]-3-O-(beta-D-xylosyl)-L-serine
Class: Transferases > Glycosyltransferases > Pentosyltransferases
Synonyms: LARGE, More, peptide O-xylosyltransferase, peptide O-xylosyltransferase 1, peptide-O-xylosyltransferase, Rumi, squashed vulva protein 6, SQV-6, UDP-alpha-D-xyloase:proteoglycan core protein beta-D-xylosyltransferase, UDP-alpha-D-xylose:proteoglycan core protein beta-D-xylosyltransferase, UDP-D-xylose:core protein beta-D-xylosyltransferase, UDP-D-xylose:core protein xylosyltransferase, UDP-D-xylose:proteoglycan core protein b-d-xylosyltransferase, UDP-D-xylose:proteoglycan core protein beta-D-xylosyltransferase, UDP-xylose-core protein beta-D-xylosyltransferase, uridine diphosphoxylose-core protein beta-xylosyltransferase, uridine diphosphoxylose-protein xylosyltransferase, XT, XT-I, XT-II, xylosyltransferase, xylosyltransferase 1, xylosyltransferase 2, xylosyltransferase I, xylosyltransferase II, xylosyltransferase sqv-6, xylosyltransferase, uridine diphosphoxylose-core protein beta-, xylosyltransferase-I, xylosyltransferases II, XylT-I, XylT-II, XYLT1, XYLT2
KEGG pathways: Glycosaminoglycan biosynthesis - chondroitin sulfate / dermatan sulfate; Glycosaminoglycan biosynthesis - heparan sulfate / heparin
MetaCyc pathways: glycosaminoglycan-protein linkage region biosynthesis
BRENDA pathways: sulfated glycosaminoglycan metabolism

Stoolmiller, A.C.; Horwitz, A.L.; Dorfman, A. Biosynthesis of the chondroitin sulfate proteoglycan. Purification and properties of xylosyltransferase (1972), J. Biol. Chem., 247, 3525-3532.
Organisms: Gallus gallus
Natural substrates and products: involved in the biosynthesis of the linkage region of proteochondroitin sulfate; UDP-alpha-D-xylose + [protein]-L-serine -> UDP + [protein]-3-O-(beta-D-xylosyl)-L-serine
Substrates and products: UDP-alpha-D-xylose + [protein]-L-serine -> UDP + [protein]-3-O-(beta-D-xylosyl)-L-serine (exogenous protein acceptor obtained by Smith degradation of bovine chondroitin sulfate-protein complex); UDP-alpha-D-xylose + [protein]-L-serine -> UDP + [protein]-3-O-(beta-D-xylosyl)-L-serine (transfers a beta-D-xylosyl residue from UDP-D-xylose to the serine hydroxyl group of an acceptor protein substrate)
KM: 0.025 mM for UDP-D-xylose
Localisation: cytosol
Source tissue: brain (8% activity compared to epiphyseal cartilage); cartilage (embryonic); cartilage (epiphyseal); epiphysis (highest activity); epiphysis (cartilage); no activity in liver and intestine with an exogenous receptor
Molecular weight: 110000-120000 Da (gel filtration)
pH optimum: 6.5-7
pH range: 5.7-7.5 (half-maximal activity at pH 5.7 and pH 7.5)
Temperature optimum: 37 °C (assay at)
Purification: partial

Schwartz, N.B.; Roden, L. Biosynthesis of chondroitin sulfate. Purification of UDP-D-xylose:core protein beta-D-xylosyltransferase by affinity chromatography (1974), Carbohydr. Res., 37, 167-180.
Organisms: Gallus gallus
Substrates and products: UDP-alpha-D-xylose + [protein]-L-serine -> UDP + [protein]-3-O-(beta-D-xylosyl)-L-serine
Source tissue: cartilage (embryonic); embryo
Subunits: tetramer (2 * 23000 + 2 * 27000, 2 pairs of dissimilar subunits, SDS-PAGE)
Molecular weight: 23000 Da (2 * 23000 + 2 * 27000, 2 pairs of dissimilar subunits, SDS-PAGE); 27000 Da (2 * 23000 + 2 * 27000, 2 pairs of dissimilar subunits, SDS-PAGE); 95000-100000 Da (gel filtration)

Campbell, P.; Jacobsson, I.; Benzing-Purdie, L.; Roden, L.; Fessler, J.H. Silk--a new substrate for UDP-d-xylose:proteoglycan core protein beta-D-xylosyltransferase (1984), Anal. Biochem., 137, 505-516.
Organisms: Gallus gallus
Natural substrates and products: UDP-alpha-D-xylose + [protein]-L-serine -> UDP + [protein]-3-O-(beta-D-xylosyl)-L-serine
Substrates and products: UDP-alpha-D-xylose + [protein]-L-serine -> UDP + [protein]-3-O-(beta-D-xylosyl)-L-serine (transfers a beta-D-xylosyl residue from UDP-D-xylose to the serine hydroxyl group of an acceptor protein substrate); UDP-alpha-D-xylose + [protein]-L-serine -> UDP + [protein]-3-O-(beta-D-xylosyl)-L-serine (tryptic and chymotryptic fragments from fibroin); UDP-D-xylose + cartilage proteoglycan -> UDP + cartilage proteoglycan with xylosylserine (Smith-degraded or HF-treated); UDP-D-xylose + Ser-Gly-Ala-Gly-Ala-Gly -> UDP + xylosyl-Ser-Gly-Ala-Gly-Ala-Gly (silk sequence hexapeptide); UDP-D-xylose + silk fibroin -> UDP + silk fibroin with xylosylserine (acceptor substrate from Bombyx mori consists in large part of the repeating hexapeptide: Ser-Gly-Ala-Gly-Ala-Gly)
Source tissue: cartilage (embryonic); embryo

Sandy, J.D. The assay of xylosyltransferase in cartilage extracts. A modified procedure for preparation of Smith-degraded proteoglycan (1979), Biochem. J., 177, 569-574.
Organisms: Gallus gallus
Natural substrates and products: UDP-alpha-D-xylose + [protein]-L-serine -> UDP + [protein]-3-O-(beta-D-xylosyl)-L-serine
Substrates and products: UDP-alpha-D-xylose + [protein]-L-serine -> UDP + [protein]-3-O-(beta-D-xylosyl)-L-serine (transfers a beta-D-xylosyl residue from UDP-D-xylose to the serine hydroxyl group of an acceptor protein substrate); UDP-D-xylose + cartilage proteoglycan -> UDP + cartilage proteoglycan with xylosylserine (Smith-degraded or HF-treated); UDP-D-xylose + cartilage proteoglycan -> UDP + cartilage proteoglycan with xylosylserine (modified substrate degradation method)
KM: 0.019 mM for UDP-D-xylose (Smith-degraded proteoglycan, value on serine basis)
Specific activity: enzyme assay
Source tissue: cartilage (embryonic); cartilage (epiphyseal); embryo; epiphysis (embryonic); epiphysis (cartilage)
pH optimum: 6.5 (assay at)
Temperature optimum: 37 °C (assay at)

Kearns, A.E.; Campbell, S.C.; Westley, J.; Schwartz, N.B. Initiation of chondroitin sulfate biosynthesis: a kinetic analysis of UDP-D-xylose: core protein beta-D-xylosyltransferase (1991), Biochemistry, 30, 7477-7483.
Organisms: Rattus norvegicus
Reaction and mechanism: UDP-alpha-D-xylose + [protein]-L-serine = UDP + [protein]-3-O-(beta-D-xylosyl)-L-serine (most probable mechanism: ordered single displacement with UDPxylose as the leading substrate and the xylosylated peptide as the first product released)
Natural substrates and products: UDP-alpha-D-xylose + [protein]-L-serine -> UDP + [protein]-3-O-(beta-D-xylosyl)-L-serine
Substrates and products: UDP-alpha-D-xylose + [protein]-L-serine -> UDP + [protein]-3-O-(beta-D-xylosyl)-L-serine (transfers a beta-D-xylosyl residue from UDP-D-xylose to the serine hydroxyl group of an acceptor protein substrate); UDP-D-xylose + cartilage chondroitin sulfate proteoglycan -> UDP + cartilage chondroitin sulfate proteoglycan with xylosylserine (HF-deglycosylated acceptor); UDP-D-xylose + cartilage chondroitin sulfate proteoglycan -> UDP + cartilage chondroitin sulfate proteoglycan with xylosylserine (the consensus sequence, acidic-acidic-Xxx-Ser-Gly-Xxx-Gly, in the acceptor proteoglycan is important); UDP-D-xylose + cartilage chondroitin sulfate proteoglycan -> UDP + cartilage chondroitin sulfate proteoglycan with xylosylserine (deglycosylation by Staphylococcus aureus V8 protease decreases the activity with the resulting peptides); UDP-D-xylose + CDEASGIGPDDRD -> UDP + ?; UDP-D-xylose + CDEASGIGPEVPDDRD -> UDP + CDEAS(-D-xylose)GIGPEVPDDRD (synthetic peptide); UDP-D-xylose + FMLEDEASGIGP -> UDP + FMLEDEAS(-D-xylose)GIGP (synthetic peptide); UDP-D-xylose + HF-degraded chondroitin sulfate proteoglycan -> UDP + ?; UDP-D-xylose + SDDYSGSGSG -> UDP + SDDYS(-D-xylose)GSGSG (synthetic peptide); UDP-D-xylose + SDDYSGSGSG -> UDP + ?
Inhibitors (-): competitive inhibition of the acceptor substrates
Ki: competitive inhibition of the acceptor substrates
KM: 0.00011 mM for HF-degraded chondroitin sulfate proteoglycan; 0.062 mM for CDEASGIGPEVPDDRD; 0.062 mM for CDEASGIGPDDRD; 0.11 mM for cartilage chondroitin sulfate proteoglycan; 0.12 mM for FMLEDEASGIGP; 0.18 mM for UDP-D-xylose; 0.18 mM for UDP-D-xylose (cosubstrate: CDEASGIGPDDRD); 0.79 mM for SDDYSGSGSG
Source tissue: chondrosarcoma cell
pH optimum: 6.5 (assay at)
Temperature optimum: 37 °C (assay at)
Names used: UDP-D-xylose:core protein beta-D-xylosyltransferase

Brinkmann, T.; Weilke, C.; Kleesiek, K. Recognition of acceptor proteins by UDP-D-xylose proteoglycan core protein beta-D-xylosyltransferase (1997), J. Biol. Chem., 272, 11171-11175.
Organisms: Homo sapiens
Reaction and mechanism: UDP-alpha-D-xylose + [protein]-L-serine = UDP + [protein]-3-O-(beta-D-xylosyl)-L-serine (chondroitin sulfate attachment site, determination of the consensus sequence for the recognition signal of the enzyme)
Natural substrates and products: UDP-alpha-D-xylose + [protein]-L-serine -> UDP + [protein]-3-O-(beta-D-xylosyl)-L-serine (initiation of chondroitin sulfate biosynthesis)
Substrates and products: very low activity with tripeptide SGG and peptide LNFSTGW; UDP-alpha-D-xylose + [protein]-L-serine -> UDP + [protein]-3-O-(beta-D-xylosyl)-L-serine (transfers a beta-D-xylosyl residue from UDP-D-xylose to the serine hydroxyl group of an acceptor protein substrate); UDP-alpha-D-xylose + [protein]-L-serine -> UDP + [protein]-3-O-(beta-D-xylosyl)-L-serine (transfers a beta-D-xylosyl residue to specific serine residues dependent on the consensus signal sequence); UDP-D-xylose + bikunin -> UDP + D-xylosyl-bikunin (recombinant wild-type from Chang liver hepatocytes and mutant, expressed in Escherichia coli; product: bound to serine residue); UDP-D-xylose + cartilage chondroitin sulfate proteoglycan -> UDP + cartilage chondroitin sulfate proteoglycan with xylosylserine (degraded by hydrogen fluoride or trifluromethanesulfonic acid); UDP-D-xylose + GVEGSADFLK -> UDP + GVEGS(-D-xylose)ADFLK (derived from collagen X); UDP-D-xylose + KKDSGPY -> UDP + KKDS(-D-xylose)GPY; UDP-D-xylose + KTKGSGFFVF -> UDP + KTKGS(-D-xylose)GFFVF; UDP-D-xylose + NFDEIDRSGFGFN -> UDP + NFDEIDRS(-D-xylose)GFGFN; UDP-D-xylose + PLVSSGEDEPK -> UDP + ? (derived from neurocan protein; product: D-xylose bound to a serine residue); UDP-D-xylose + QEEEGSGGGOK -> UDP + QEEEGS(-D-xylose)GGGOK (best substrate); UDP-D-xylose + QEEEGSGGGOK -> UDP + QEEEGS(-D-xylose)GGGOK (peptide derived from bikunin); UDP-D-xylose + silk fibroin -> UDP + silk fibroin with xylosylserine (acceptor substrate contains repetitive sequence Gly-Ser-Gly-Ala-Gly-Ala); UDP-D-xylose + VCRSGSGLVGK -> UDP + VCRSGSGLVGK (derived from apolipoprotein J; product: D-xylose bound to a serine residue); UDP-D-xylose + WAGGDASGE -> UDP + WAGGDAS(-D-xylose)GE
KM: 0.0006 mM for bikunin (recombinant mutant bikunin); 0.0009 mM for bikunin (recombinant wild-type bikunin); 0.022 mM for QEEEGSGGGOK; 0.13 mM for NFDEIDRSGFGFN; 0.155 mM for cartilage chondroitin sulfate proteoglycan (trifluoromethanesulfonic acid-degraded substrate); 0.19 mM for cartilage chondroitin sulfate proteoglycan (hydrogen fluoride-degraded substrate); 0.39 mM for PLVSSGEDEPK; 0.42 mM for WAGGDASGE; 0.545 mM for silk fibroin; 0.94 mM for VCRSGSGLVGK; 2.67 mM for GVEGSADFLK; 3.625 mM for KTKGSGFFVF; 8.27 mM for KKDSGPY
Localisation: extracellular (in cell culture supernatant)
Source tissue: cartilage (sternal, from heart); chondrocyte (from heart sternal cartilage); chondrocyte (cell culture supernatant); heart (sternal cartilage)
pH optimum: 6.5 (assay at)
Temperature optimum: 34 °C (assay at)
Purification: partial
Names used: XT

Götting, C.; Kuhn, J.; Brinkmann, T.; Kleesiek, K. Xylosylation of alternatively spliced isoforms of Alzheimer APP by xylosyltransferase (1998), J. Protein Chem., 17, 295-302.
Organisms: Homo sapiens, Rattus norvegicus, Rattus norvegicus Lewis1WR1
Protein: Lewis1WR1 [Rattus norvegicus, Rattus norvegicus Lewis1WR1]
Substrates and products: UDP-alpha-D-xylose + [protein]-L-serine -> UDP + [protein]-3-O-(beta-D-xylosyl)-L-serine (transfers a beta-D-xylosyl residue from UDP-D-xylose to the serine hydroxyl group of an acceptor protein substrate) [Homo sapiens, Rattus norvegicus, Rattus norvegicus Lewis1WR1]; UDP-alpha-D-xylose + [protein]-L-serine -> UDP + [protein]-3-O-(beta-D-xylosyl)-L-serine (transfers a beta-D-xylosyl residue to specific serine residues dependent on the consensus signal sequence) [Homo sapiens, Rattus norvegicus, Rattus norvegicus Lewis1WR1]; UDP-D-xylose + bikunin -> UDP + D-xylosyl-bikunin (recombinant mutant bikunin) [Rattus norvegicus, Rattus norvegicus Lewis1WR1]; UDP-D-xylose + bikunin -> UDP + D-xylosyl-bikunin (recombinant mutant bikunin; product: bound to serine residue) [Homo sapiens]; UDP-D-xylose + bikunin-derived aminoterminus homologous peptide -> UDP + xylosyl-serine bikunin-derived aminoterminus homologous peptide [Homo sapiens]; UDP-D-xylose + QEEEGSGGGQK -> UDP + ? [Homo sapiens]; UDP-D-xylose + SENEGSGMAEQK -> UDP + SENEGS(-D-xylose)GMAEQK (synthetic leukocyte-derived amyloid precursor-like protein homologous peptide) [Homo sapiens]; UDP-D-xylose + SENEGSGMAQQK -> UDP + ? [Homo sapiens]; UDP-D-xylose + TENEGSGLTNIK -> UDP + TENEGS(-D-xylose)GLTNIK (synthetic leukocyte-derived beta-A4-amyloid protein precursor homologous peptide) [Homo sapiens]; UDP-D-xylose + TENEGSGLTNIK -> UDP + ? [Homo sapiens]
KM: 0.0006 mM for bikunin (recombinant mutant bikunin) [Homo sapiens]; 0.019 mM for SENEGSGMAEQK [Homo sapiens]; 0.019 mM for SENEGSGMAQQK [Homo sapiens]; 0.02 mM for TENEGSGLTNIK [Homo sapiens]; 0.022 mM for bikunin-derived aminoterminus homologous peptide [Homo sapiens]; 0.022 mM for QEEEGSGGGQK [Homo sapiens]
Specific activity: activity in several tissues, overview [Rattus norvegicus]; activity in several human cell lines, overview [Homo sapiens]
Localisation: cytosol [Homo sapiens]; extracellular (human cell cultures) [Homo sapiens]
Source tissue: brain [Homo sapiens, Rattus norvegicus]; cartilage [Rattus norvegicus]; cartilage (sternal, from heart) [Homo sapiens]; cerebrospinal fluid [Homo sapiens]; chondrocyte (from heart sternal cartilage) [Homo sapiens]; chondrocyte (cell culture supernatant) [Homo sapiens]; heart [Rattus norvegicus]; heart (sternal cartilage) [Homo sapiens]; JAR cell [Homo sapiens]; kidney [Homo sapiens, Rattus norvegicus]; lung [Homo sapiens, Rattus norvegicus]; activity in several human cell lines, culture supernatant, overview [Homo sapiens]; ovary (low activity) [Rattus norvegicus]; serum [Homo sapiens]; serum (from heart blood) [Rattus norvegicus]; spleen [Rattus norvegicus]; testis [Rattus norvegicus]; thyroid gland [Rattus norvegicus]
pH optimum: 6.5 (assay at) [Homo sapiens, Rattus norvegicus]
Temperature optimum: 37 °C (assay at) [Homo sapiens, Rattus norvegicus]
Purification: partial [Homo sapiens]
Names used: XT [Homo sapiens, Rattus norvegicus]

Pfeil, U.; Wenzel, K.W. Purification and some properties of UDP-xylosyltransferase of rat ear cartilage (2000), Glycobiology, 10, 803-807.
Organisms: Rattus norvegicus
Substrates and products: substrate specificity; UDP-alpha-D-xylose + [protein]-L-serine -> UDP + [protein]-3-O-(beta-D-xylosyl)-L-serine (transfers a beta-D-xylosyl residue from UDP-D-xylose to the serine hydroxyl group of an acceptor protein substrate); UDP-alpha-D-xylose + [protein]-L-serine -> UDP + [protein]-3-O-(beta-D-xylosyl)-L-serine (transfers a beta-D-xylosyl residue to specific serine residues dependent on the consensus signal sequence); UDP-D-xylose + QEEEGSGGGQGG -> UDP + QEEEGS(-D-xylose)GGGQGG (peptide derived from bikunin); UDP-D-xylose + QEEEGSGGGQKK -> UDP + QEEEGS(-D-xylose)GGGQKK (peptide derived from bikunin)
Metals and ions: Ca2+ (essentially required, Mg2+ and Mn2+ are equally effective); Mg2+ (essentially required, Ca2+ and Mn2+ are equally effective); Mn2+ (essentially required, Mg2+ and Ca2+ are equally effective)
Inhibitors (-): Zn2+ (strong)
KM: 0.0065 mM for UDP-D-xylose; 0.008 mM for QEEEGSGGGQGG; 0.093 mM for QEEEGSGGGQKK
Specific activity: 0.419 µmol/min/mg (purified enzyme)
Source tissue: cartilage (from ear); ear (cartilage)
Subunits: monomer (1 * 78000, SDS-PAGE)
Molecular weight: 71000 Da (gel filtration); 78000 Da (1 * 78000, SDS-PAGE)
pH optimum: 7 (depends on buffer system)
Temperature optimum: 37 °C
Storage: -20°C or -80°C, Tris-HCl 50 mM, pH 7.0, NaCl 50 mM, stable for at least 15 weeks; storage at 4°C, 25°C or 37°C lead to rapid loss of activity
Purification: affinity chromatography on QEEEGSGGGQGG-resin

Kuhn, J.; Götting, C.; Schnolzer, M.; Kempf, T.; Brinkmann, T.; Kleesiek, K. First isolation of human UDP-D-xylose:proteoglycan core protein beta-D-xylosyltransferase secreted from cultured JAR choriocarcinoma cells (2001), J. Biol. Chem., 276, 4940-4947.
Organisms: Homo sapiens
Natural substrates and products: UDP-alpha-D-xylose + [protein]-L-serine -> UDP + [protein]-3-O-(beta-D-xylosyl)-L-serine (enzyme initiates the biosynthesis of glycosaminoglycan lateral chains in proteoglycans by transfer of xylose from UDP-xylose to specific serine residues of the core protein)
Substrates and products: UDP-alpha-D-xylose + [protein]-L-serine -> UDP + [protein]-3-O-(beta-D-xylosyl)-L-serine (transfers a beta-D-xylosyl residue from UDP-D-xylose to the serine hydroxyl group of an acceptor protein substrate)
Specific activity: 0.0285 µmol/min/mg (purified enzyme)
Localisation: extracellular (in cell culture supernatant)
Source tissue: choriocarcinoma cell; JAR cell (choriocarcinoma cell line)
Post-translational modification: glycoprotein (N-glycosylated)
Subunits: monomer (1 * 120000, SDS-PAGE)
Molecular weight: enzyme activity is also detected in a peak of MW 500000; 120000 Da (gel filtration, amino acid sequence determination)
Purification: from cell culture supernatant
Names used: XT

G๖tting, C.; Kuhn, J.; Zahn, R.; Brinkmann, T.; Kleesiek, K. Molecular cloning and expression of human UDP-D-xylose:proteoglycan core protein beta-D-xylosyltransferase and its first isoform XT-II (2000), J. Mol. Biol., 304, 517-528.
Organisms: Homo sapiens, Rattus norvegicus
Protein: 2 isoforms XT-I and XT-II [Homo sapiens, Rattus norvegicus]
Reaction and mechanism: UDP-alpha-D-xylose + [protein]-L-serine = UDP + [protein]-3-O-(beta-D-xylosyl)-L-serine (isoform XT-I contains the DxD motif at position 183, which has shown to be essential for binding of nucleotide sugars in glycosyltransferases) [Homo sapiens]
Substrates and products: UDP-alpha-D-xylose + [protein]-L-serine -> UDP + [protein]-3-O-(beta-D-xylosyl)-L-serine (transfers a beta-D-xylosyl residue from UDP-D-xylose to the serine hydroxyl group of an acceptor protein substrate) [Homo sapiens, Rattus norvegicus]
Inhibitors (-): heparin [Homo sapiens]
Localisation: extracellular (in cell culture supernatant) [Homo sapiens]; extracellular (isoform XT-I) [Homo sapiens]; membrane (isoform XT-II, type II transmembrane protein) [Homo sapiens]
Source tissue: brain [Rattus norvegicus]; brain (low content of isoform XT-II, and very low content of isoform XT-I) [Homo sapiens]; choriocarcinoma cell [Homo sapiens]; heart [Rattus norvegicus]; heart (isoform XT-II, low content) [Homo sapiens]; JAR cell (choriocarcinoma cell line) [Homo sapiens]; kidney [Rattus norvegicus]; kidney (isoforms XT-I and XT-II) [Homo sapiens]; liver [Rattus norvegicus]; liver (isoform XT-II) [Homo sapiens]; lung [Rattus norvegicus]; lung (isoform XT-II, and low content of isoform XT-I) [Homo sapiens]; pancreas (isoforms XT-I and XT-II) [Homo sapiens]; placenta (isoform XT-I and XT-II) [Homo sapiens]; skeletal muscle (isoform XT-II, low content) [Homo sapiens]
Post-translational modification: glycoprotein (3 potential N-glycosylation sites, isoforms XT-I and XT-II) [Homo sapiens]
Subunits: x * 91000, isoform XT-I, amino acid sequence determination [Homo sapiens]; x * 97000, isoform XT-II, amino acid sequence determination [Homo sapiens]; monomer [Rattus norvegicus]; monomer (1 * 120000, SDS-PAGE) [Homo sapiens]
Molecular weight: 91000 Da (x * 91000, isoform XT-I, amino acid sequence determination) [Homo sapiens]; 97000 Da (x * 97000, isoform XT-II, amino acid sequence determination) [Homo sapiens]; 120000 Da (gel filtration, amino acid sequence determination) [Homo sapiens]
Cloning: DNA sequence determination and analysis of isoforms XT-I and XT-II, chromosome mapping [Rattus norvegicus]; DNA sequence determination and analysis, chromosome mapping, functional expression of isoforms XT-I and XT-II in CHO-K1 cells, no activity when XT-II is expressed fused to the aminoterminal peptide tag, 8% of the recombinant activity is located in the cytosol and membranes, 92% recombinant activity is secreted into the medium [Homo sapiens]
Purification: wild-type, and recombinant from CHO-K1 cells [Homo sapiens]
Names used: XT [Rattus norvegicus]; XT (2 isoforms XT-I and XT-II) [Homo sapiens]

Götting, C.; Kuhn, J.; Brinkmann, T.; Kleesiek, K. Xylosyltransferase activity in seminal plasma of infertile men (2002), Clin. Chim. Acta, 317, 199-202.
Organisms: Homo sapiens
Natural substrates and products: enzyme activity in seminal plasma of infertile men is significantly reduced; UDP-alpha-D-xylose + [protein]-L-serine -> UDP + [protein]-3-O-(beta-D-xylosyl)-L-serine (enzyme initiates the biosynthesis of glycosaminoglycan lateral chains in proteoglycans by transfer of xylose from UDP-xylose to specific serine residues of the core protein)
Substrates and products: UDP-alpha-D-xylose + [protein]-L-serine -> UDP + [protein]-3-O-(beta-D-xylosyl)-L-serine (transfers a beta-D-xylosyl residue from UDP-D-xylose to the serine hydroxyl group of an acceptor protein substrate); UDP-D-xylose + bikunin -> UDP + D-xylosyl-bikunin (recombinant bikunin; product: bound to serine residue)
Source tissue: enzyme activity in seminal plasma of infertile men is significantly reduced; seminal plasma (of healthy and infertile men with oligo-, astheno- or teratozoospermia, and of men after vasectomy); seminal vesicle (highest activity); serum (of healthy and infertile men with oligo-, astheno- or teratozoospermia, and of men after vasectomy)
pH optimum: 6.5 (assay at)
Temperature optimum: 37 °C (assay at)
Application: medicine (monitoring of the seminal plasma for enzyme activity is proposed to be an advantegeous additional biochemical parameter to improve in vitro fertilization methods, because the activity is reduced in seminal plasma of infertile men)
Names used: XT

Götting, C.; Kuhn, J.; Tinneberg, H.R.; Brinkmann, T.; Kleesiek, K. High xylosyltransferase activities in human follicular fluid and cultured granulosa-lutein cells (2002), Mol. Hum. Reprod., 8, 1079-1086.
Organisms: Homo sapiens
Natural substrates and products: UDP-alpha-D-xylose + [protein]-L-serine -> UDP + [protein]-3-O-(beta-D-xylosyl)-L-serine (enzyme may play a role in maintaining the haemostatic potential of the follicular fluid); UDP-alpha-D-xylose + [protein]-L-serine -> UDP + [protein]-3-O-(beta-D-xylosyl)-L-serine (enzyme is associated with large chondroitin sulfate-containing proteoglycans); UDP-alpha-D-xylose + [protein]-L-serine -> UDP + [protein]-3-O-(beta-D-xylosyl)-L-serine (enzyme initiates the biosynthesis of glycosaminoglycan lateral chains in proteoglycans by transfer of xylose from UDP-xylose to specific serine residues of the core protein)
Substrates and products: UDP-alpha-D-xylose + [protein]-L-serine -> UDP + [protein]-3-O-(beta-D-xylosyl)-L-serine (transfers a beta-D-xylosyl residue from UDP-D-xylose to the serine hydroxyl group of an acceptor protein substrate); UDP-D-xylose + bikunin -> UDP + D-xylosyl-bikunin (recombinant mutant bikunin; product: bound to serine residue)
Inhibitors (-): Glycosaminoglycans (associate with the enzyme); heparin
Localisation: extracellular (in cell culture supernatant)
Source tissue: EFO-27 cell (low activity); granulosa cell (cell culture); HeLa cell (low activity); JAR cell; no activity in EFO-21 cells; ovarian follicle (mainly produced by granulosa-lutein cells); ovarian follicle (follicular fluid)
pH optimum: 6.5 (assay at)
Temperature optimum: 37 °C (assay at)
Purification: from cell culture supernatant; partial

Meezan, E.; Manzella, S.; Roden, L. Menage a trois: glycogenin, proteoglycan core protein xylosyltransferase and UDP-xylose (1995), Trends Glycosci. Glycotechnol., 7, 303-332.
Organisms: Bos taurus, Homo sapiens, Mus musculus, Rattus norvegicus, Gallus gallus
Protein: hen [Gallus gallus]
Natural substrates and products: UDP-alpha-D-xylose + [protein]-L-serine -> UDP + [protein]-3-O-(beta-D-xylosyl)-L-serine [Gallus gallus, Mus musculus, Rattus norvegicus, Bos taurus]; UDP-alpha-D-xylose + [protein]-L-serine -> UDP + [protein]-3-O-(beta-D-xylosyl)-L-serine (enzyme initiates the biosynthesis of glycosaminoglycan lateral chains in proteoglycans by transfer of xylose from UDP-xylose to specific serine residues of the core protein) [Homo sapiens]
Substrates and products: substrate preparation and specificity [Gallus gallus]; tripeptide SGG is a poor substrate [Homo sapiens]; UDP-alpha-D-xylose + [protein]-L-serine -> UDP + [protein]-3-O-(beta-D-xylosyl)-L-serine (exogenous protein acceptor obtained by Smith degradation of bovine chondroitin sulfate-protein complex) [Gallus gallus]; UDP-alpha-D-xylose + [protein]-L-serine -> UDP + [protein]-3-O-(beta-D-xylosyl)-L-serine (transfers a beta-D-xylosyl residue from UDP-D-xylose to the serine hydroxyl group of an acceptor protein substrate) [Gallus gallus, Mus musculus, Homo sapiens, Rattus norvegicus]; UDP-D-xylose + silk fibroin -> UDP + silk fibroin with xylosylserine [Gallus gallus, Homo sapiens, Rattus norvegicus, Bos taurus]
Inhibitors (-): no inhibition by CDP [Bos taurus]
Source tissue: cartilage [Homo sapiens, Rattus norvegicus]; cartilage (embryonic) [Gallus gallus]; chondrocyte [Homo sapiens]; chondrosarcoma cell [Rattus norvegicus]; embryo [Gallus gallus]; kidney [Homo sapiens, Rattus norvegicus, Bos taurus]; liver [Homo sapiens, Rattus norvegicus]; mastocytoma cell [Mus musculus]; oviduct [Gallus gallus]
Names used: the enzyme competes for the substrate UDP-D-xylose with glycogenin, EC 2.4.1.186, which utilizes UDP-D-xylose as an alternative substrate to UDP-D-glucose [Gallus gallus, Mus musculus, Homo sapiens, Rattus norvegicus, Bos taurus]

Schwartz, N.B.; Dorfmann, A. Purification of rat chondrosarcoma xylosyltransferase (1975), Arch. Biochem. Biophys., 171, 136-144.
Organisms: Rattus norvegicus
Substrates and products: UDP-D-xylose + Smith-degraded chondroitin sulfate proteoglycan -> UDP + ?
KM: 0.01 mM for UDP-D-xylose (cosubstrate: Smith-degraded chondroitin sulfate)
Source tissue: chondrosarcoma cell

Kuhn, J.; Muller, S.; Schnolzer, M.; Kempf, T.; Schon, S.; Brinkmann, T.; Schottler, M.; Gotting, C.; Kleesiek, K. High-level expression and purification of human xylosyltransferase I in High Five insect cells as biochemically active form (2003), Biochem. Biophys. Res. Commun., 312, 537-544.
Organisms: Homo sapiens
Substrates and products: UDP-D-xylose + [Val36,Val38]delta1[Gly92,Ile94]delta2bikunin -> UDP + ?
KM: 0.0008 mM for [Val36,Val38]delta1[Gly92,Ile94]delta2bikunin
Cloning: high-level expression in High Five insect cells
Purification: recombinant enzyme expressed in High Five insect cells
Names used: XT-I

Kuhn, J.; Schnolzer, M.; Schon, S.; Muller, S.; Prante, C.; Gotting, C.; Kleesiek, K. Xylosyltransferase I acceptor properties of fibroblast growth factor and its fragment bFGF (1-24) (2005), Biochem. Biophys. Res. Commun., 333, 156-166.
Organisms: Homo sapiens
Substrates and products: UDP + fragment(1-24) of human basic fibroblast growth factor -> UDP + ?; UDP + human basic fibroblast growth factor -> UDP + ? (transfer of xylose to the serine residue of the G-S-G-motif in the amino terminal end of human basic fibroblast growth factor); UDP-D-xylose + bikunin -> UDP + D-xylosyl-bikunin
Inhibitors (-): heparin (non-competitive inhibitor using fragment(1-24) of human basic fibroblast growth factor as xylose acceptor)
KM: 0.0208 mM for fragment(1-24) of human basic fibroblast growth factor (native XT-I); 0.0223 mM for fragment(1-24) of human basic fibroblast growth factor (recombinant XT-I); 0.0572 mM for human basic fibroblast growth factor (native XT-I)
Localisation: extracellular
Source tissue: blood serum (patients with osteoarthritis); culture supernatant (of JAR choriocarcinoma cells secrete six times more XT-I than the osteogenic sarcoma cell line SAOS-2 and 40times more XT-I than the fibroblast cell line hTERT-BJ1)
Names used: XT-I

Müller, S.; Schöttler, M.; Schön, S.; Prante, C.; Brinkmann, T.; Kuhn, J.; Götting, C.; Kleesiek, K. Human xylosyltransferase I: functional and biochemical characterization of cysteine residues required for enzymic activity (2005), Biochem. J., 386, 227-236.
Organisms: Homo sapiens
Protein: XYLT1 (Q86Y38)
Substrates and products: UDP-D-xylose + bikunin -> UDP + D-xylosyl-bikunin
Inhibitors (-): N-Phenylmaleimide (treatment shows no effect on wild-type XT-I but strongly inactivaets the cysteine mutants C461A and C574A); UDP (inhibition on the XT-I activity of C561A mutant enzyme is significantly reduced compared with all other tested cysteine mutants)
KM: 0.001 mM for bikunin (pH 6.5, 37°C, wild-type enzyme); 0.001 mM for bikunin (pH 6.5, 37°C, mutant enzyme C933A); 0.0012 mM for bikunin (pH 6.5, 37°C, mutant enzyme C920A); 0.0014 mM for bikunin (pH 6.5, 37°C, mutant enzyme C301A); 0.0014 mM for bikunin (pH 6.5, 37°C, mutant enzyme C675A); 0.0016 mM for bikunin (pH 6.5, 37°C, mutant enzyme C542A); 0.002 mM for bikunin (pH 6.5, 37°C, mutant enzyme C927A); 0.0028 mM for bikunin (pH 6.5, 37°C, mutant enzyme C285A); 0.0053 mM for bikunin (pH 6.5, 37°C, mutant enzyme C257A); 0.0119 mM for bikunin (pH 6.5, 37°C, mutant enzyme C563A)
Variants: C257A (2.3fold decrease in the ratio of Vmax to KM-value as compared to wild-type enzyme); C285A (5.4fold decrease in the ratio of Vmax to KM-value as compared to wild-type enzyme); C301A (2.3fold decrease in the ratio of Vmax to KM-value as compared to wild-type enzyme); C471A (complete loss of catalytic activity. N-phenylmaleimide treatment shows no effect on wild-type XT-I but strongly inactivates the cysteine mutant); C542A (2.9fold decrease in the ratio of Vmax to KM-value as compared to wild-type enzyme); C561A (UDP inhibition is significantly reduced); C563A (2fold decrease in the ratio of Vmax to KM-value as compared to wild-type enzyme); C574A (complete loss of catalytic activity. N-phenylmaleimide treatment shows no effect on wild-type XT-I but strongly inactivates the cysteine mutant); C675A (1.5fold increase in the ratio of Vmax to KM-value as compared to wild-type enzyme); C902A (1.5fold increase in the ratio of Vmax to KM-value as compared to wild-type enzyme); C927A (1.4fold decrease in the ratio of Vmax to KM-value as compared to wild-type enzyme); C933A (1.36fold increase in the ratio of Vmax to KM-value as compared to wild-type enzyme)
Subunits: monomer (1 * 90000, SDS-PAGE under reducing conditions)
Molecular weight: 90000 Da (1 * 90000, SDS-PAGE under reducing conditions)
Cloning: soluble active form of human XT-I is expressed in High Five insect cells, Trichoplusia ni
Names used: XT-I; xylosyltransferase I

Bencurova, M.; Rendic, D.; Fabini, G.; Kopecky, E.M.; Altmann, F.; Wilson, I.B.H. Expression of eukaryotic glycosyltransferases in the yeast Pichia pastoris (2003), Biochimie, 85, 413-422.
Organisms: Drosophila melanogaster
Cloning: inducible expression in Pichia pastoris
Names used: peptide O-xylosyltransferase

Wilson, I.B. The never-ending story of peptide O-xylosyltransferase (2004), Cell. Mol. Life Sci., 61, 794-809.
Organisms: Rattus norvegicus
Substrates and products: UDP-D-xylose + QEEEGSGGGQGG -> UDP + ? (bikunin-type peptide); UDP-D-xylose + QEEEGTGGGQGG -> UDP + ?; UDP-D-xylose + QGGGGSGGGQGG -> UDP + ?
KM: 0.0065 mM for UDP-xylose (cosubstrate: QEEEGSGGGQGG); 0.008 mM for QEEEGSGGGQGG; 0.82 mM for QEEEGTGGGQGG; 8.6 mM for QGGGGSGGGQGG
Source tissue: cartilage (ear); ear (cartilage)
Names used: UDP-alpha-D-xyloase:proteoglycan core protein beta-D-xylosyltransferase